Lupinine
KEGG compound C10773

Properties
- Formula: C10H19NO
- Exact mass: 169.1467
- Mol weight: 169.26

Reactions
- Cadaverine <=> Lupinine (R08418)

Pathways
- Tropane, piperidine and pyridine alkaloid biosynthesis (map00960)
- Biosynthesis of alkaloids derived from ornithine, lysine and nicotinic acid (map01064)
- Biosynthesis of secondary metabolites (map01110)

Classification
- Phytochemical compounds > Alkaloids > Alkaloids derived from lysine > Quinolizidine alkaloids
- Secondary metabolites in pathway maps [br08011.html] > Biosynthetic pathways and modules of secondary metabolites

Cross-references
- CAS: 486-70-4
- PubChem: 12956
- ChEBI: 28012
- KNApSAcK: C00002226
- NIKKAJI: J37.652C
